Glycogen biosynthesis in Frankia alni (strain DSM 45986 / CECT 9034 / ACN14a)

Class: Glycan biosynthesis

Member: Glucose-1-phosphate adenylyltransferase, gene glgC (FRAAL4553), UniProt Q0RH38, EC 2.7.7.27
  alpha-D-glucose 1-phosphate + ATP + H(+) = ADP-alpha-D-glucose + diphosphate [RHEA:12120]
  Function: Involved in the biosynthesis of ADP-glucose, a building block required for the elongation reactions to produce glycogen. Catalyzes the reaction between ATP and alpha-D-glucose 1-phosphate (G1P) to produce pyrophosphate and ADP-Glc.
  Evidence for the pathway: by sequence model
